A KEGG ortholog group

Pathways
* Viral genome structure (map03230)
* Viral replication (map03240)
* Virion - Hepatitis viruses (map03272)
* Hepatitis C (map05160)

Functional classification
* KEGG Orthology (KO) > Brite Hierarchies > Viral protein families > Viral proteins
* Viral proteins > +ssRNA viruses > Hepatitis C virus (Hepacivirus C)

The ortholog described above: Hepatitis C virus non-structural protein 4B
KEGG ortholog K22498
Symbol: NS4B

References
* Hu B et al. HCV NS4B targets Scribble for proteasome-mediated degradation to facilitate cell transformation. Tumour Biol 37:12387-12396 (2016) doi:10.1007/s13277-016-5100-4
* Scheel TK and Rice CM. Understanding the hepatitis C virus life cycle paves the way for highly effective therapies. Nat Med 19:837-49 (2013) doi:10.1038/nm.3248
